Amino-acid degradation in Salmonella choleraesuis (strain SC-B67)

Class: Amino-acid degradation

Member: Gamma-aminobutyraldehyde dehydrogenase, gene patD (SCH_1594), UniProt Q57P61, EC 1.2.1.19, 1.2.1.-
  4-aminobutanal + NAD(+) + H2O => 4-aminobutanoate + NADH + 2 H(+) [RHEA:19105]
  5-aminopentanal + NAD(+) + H2O => 5-aminopentanoate + NADH + 2 H(+) [RHEA:61632]
  Function: Catalyzes the oxidation 4-aminobutanal (gamma-aminobutyraldehyde) to 4-aminobutanoate (gamma-aminobutyrate or GABA). This is the second step in one of two pathways for putrescine degradation, where putrescine is converted into 4-aminobutanoate via 4-aminobutanal. Also functions as a 5-aminopentanal dehydrogenase in a a L-lysine degradation pathway to succinate that proceeds via cadaverine, glutarate and L-2-hydroxyglutarate.
  Evidence for the pathway: by sequence model
